3-(4-octadecyl)benzoylacrylic acid
Rattus norvegicus, Comparative Toxicogenomics Database, MeSH C069438

Effects on cell and tissue processes:
- 3-(4-octadecyl)benzoylacrylic acid inhibits the reaction [4-Aminopyridine results in increased positive regulation of glutamate secretion, neurotransmission], in Hippocampus, Synaptosomes (PMID 28132918)
